RHEA:41332: (4Z,7Z,10Z,13Z,16Z,19Z)-docosahexaenoate + O2 = (14S)-hydroperoxy-(4Z,7Z,10Z,12E,16Z,19Z)-docosahexaenoate

Left side:
- (4Z,7Z,10Z,13Z,16Z,19Z)-docosahexaenoate: CHEBI:77016; formula C22H31O2, charge -1; SMILES CC/C=C\C/C=C\C/C=C\C/C=C\C/C=C\C/C=C\CCC(=O)[O-]
- O2 [dioxygen]: CHEBI:15379; formula O2, charge 0; SMILES O=O
Right side:
- (14S)-hydroperoxy-(4Z,7Z,10Z,12E,16Z,19Z)-docosahexaenoate [14(S)-HPDHE(1−)]: CHEBI:78048; formula C22H31O4, charge -1; SMILES CC/C=C\C/C=C\C[C@@H](/C=C/C=C\C/C=C\C/C=C\CCC(=O)[O-])OO
Reaction SMILES (left to right): CC/C=C\C/C=C\C/C=C\C/C=C\C/C=C\C/C=C\CCC(=O)[O-].O=O>>CC/C=C\C/C=C\C[C@@H](/C=C/C=C\C/C=C\C/C=C\CCC(=O)[O-])OO
Status: approved, chemically balanced.
Specific form of: (4Z,7Z,10Z,13Z,16Z,19Z)-docosahexaenoate + O2 = 14-hydroperoxy-(4Z,7Z,10Z,12E,16Z,19Z)-docosahexaenoate (RHEA:43472)

Enzymes curated in Swiss-Prot (16 proteins, 8 organisms):
- Homo sapiens (Human): ALOX5, Polyunsaturated fatty acid 5-lipoxygenase (P09917; physiological direction left-to-right; experimental; PMID:32404334); ALOX15, Polyunsaturated fatty acid lipoxygenase ALOX15 (P16050; physiological direction left-to-right; experimental; PMID:32404334); ALOX12, Polyunsaturated fatty acid lipoxygenase ALOX12 (P18054; physiological direction left-to-right; experimental; PMID:25036362, PMID:32404334)
- Mus musculus (Mouse): Alox15, Polyunsaturated fatty acid lipoxygenase ALOX15 (P39654; physiological direction left-to-right; by similarity); Alox12, Polyunsaturated fatty acid lipoxygenase ALOX12 (P39655; physiological direction left-to-right; experimental; PMID:11256953); Alox5, Polyunsaturated fatty acid 5-lipoxygenase (P48999; physiological direction left-to-right; by similarity); Alox12e, Polyunsaturated fatty acid (12S)/(13S)-lipoxygenase, epidermal-type (P55249; physiological direction left-to-right; experimental; PMID:11256953)
- Bos taurus (Bovine): ALOX15, Polyunsaturated fatty acid lipoxygenase ALOX15 (P27479; physiological direction left-to-right; by similarity)
- Mesocricetus auratus (Golden hamster): ALOX5, Polyunsaturated fatty acid 5-lipoxygenase (P51399; physiological direction left-to-right; by similarity)
- Oryctolagus cuniculus (Rabbit): ALOX15, Polyunsaturated fatty acid lipoxygenase ALOX15 (P12530; physiological direction left-to-right; by similarity)
- Pongo abelii (Sumatran orangutan) (Pongo pygmaeus abelii): ALOX15, Polyunsaturated fatty acid lipoxygenase ALOX15 (Q5RBE8; physiological direction left-to-right; by similarity)
- Rattus norvegicus (Rat): Alox12e, Polyunsaturated fatty acid (12S)/(13S)-lipoxygenase, epidermal-type (D3ZQF9; physiological direction left-to-right; by similarity); Alox12, Polyunsaturated fatty acid lipoxygenase ALOX12 (F1LQ70; physiological direction left-to-right; by similarity); Alox5, Polyunsaturated fatty acid 5-lipoxygenase (P12527; physiological direction left-to-right; by similarity); Alox15, Polyunsaturated fatty acid lipoxygenase ALOX15 (Q02759; physiological direction left-to-right; by similarity)
- Sus scrofa (Pig): ALOX15, Polyunsaturated fatty acid lipoxygenase ALOX15 (P16469; physiological direction left-to-right; by similarity)

Literature: PMID:11256953, PMID:32404334, PMID:23504711, PMID:25036362
